Reaction: 1-O-(trans-sinapoyl)-beta-D-glucose (MNXM1106720) + cyanidin 3-O-beta-D-glucoside (MNXM1371015) = cyanidin 3,5-di-O-beta-D-glucoside (MNXM1371151) + (E)-sinapate (MNXM726760)
Mass and charge balanced.
Compounds:
- 1-O-(trans-sinapoyl)-beta-D-glucose (MNXM1106720; chebi:16546), C17H22O10, charge 0, SMILES COC1=CC(/C=C/C(=O)O[C@@H]2O[C@H](CO)[C@@H](O)[C@H](O)[C@H]2O)=CC(OC)=C1O
- cyanidin 3-O-beta-D-glucoside (MNXM1371015; chebi:77857), C21H19O11, charge -1, SMILES [O-]C1=CC2=[O+]C(C3=CC(O)=C(O)C=C3)=C(O[C@@H]3O[C@H](CO)[C@@H](O)[C@H](O)[C@H]3O)C=C2C([O-])=C1
- cyanidin 3,5-di-O-beta-D-glucoside (MNXM1371151; chebi:71511), C27H30O16, charge 0, SMILES [O-]C1=CC2=[O+]C(C3=CC(O)=C(O)C=C3)=C(O[C@@H]3O[C@H](CO)[C@@H](O)[C@H](O)[C@H]3O)C=C2C(O[C@@H]2O[C@H](CO)[C@@H](O)[C@H](O)[C@H]2O)=C1
- (E)-sinapate (MNXM726760; chebi:30023), C11H11O5, charge -1, SMILES COC1=CC(/C=C/C(=O)[O-])=CC(OC)=C1O

The same reaction in each source database:
- KEGG: 1-O-Sinapoyl-beta-D-glucose + Cyanidin 3-O-glucoside <=> Sinapate + Cyanidin 3,5-O-diglucoside
- MetaCyc: cyanidin-3-O-beta-D-glucoside + 1-O-sinapoyl-beta-D-glucose => cyanidin 3,5-di-O-beta-D-glucoside + sinapate
- Rhea: cyanidin 3-O-beta-D-glucoside + 1-O-(trans-sinapoyl)-beta-D-glucose = cyanidin 3,5-di-O-beta-D-glucoside + (E)-sinapate

Names: 1-O-sinapoyl-beta-D-glucose:cyanidin-3-O-beta-D-glucoside 5-O-beta-D-glucosyltransferase; cyanidin 3-O-glucoside 5-O-glucosyltransferase (acyl-glucose)
EC numbers: 2.4.1.299 (cyanidin 3-O-glucoside 5-O-glucosyltransferase (acyl-glucose))
Source identifiers: KEGG R10261, MetaCyc RXN-13967, Rhea 35427
MetaNetX MNXR197409
